Caption: Brucea javanica oil (BJO) inhibits the proliferation of Oral squamous cell carcinoma. BJO may affect the SOD2/H2O2 signaling pathway through the down-regulation of MTFR2-mediated aerobic glycolysis, and thus inhibit the proliferation, invasion and metastasis of OSCC
Paper: Brucea javanica oil inhibited the proliferation, migration, and invasion of oral squamous carcinoma by regulated the MTFR2 pathway. Yihan Lai, et al. Front Oncol. 2024;14(NA). PMC11769958, F1
Pathway figure: Brucea javanica oil (BJO) inhibits the proliferation of Oral squamous cell carcinoma
